Organism: Arabidopsis thaliana
Source: AraCyc PMN 17

Steps:
1. L-tryptophan + dioxygen + a reduced [NADPH-hemoprotein reductase] => N2-hydroxy-L-tryptophan + an oxidized [NADPH-hemoprotein reductase] + H2O + H+
   enzyme: L-tryptophan N-monooxygenase, encoded by CYP79B2 (AT4G39950.1)
2. N2-hydroxy-L-tryptophan + dioxygen + a reduced [NADPH-hemoprotein reductase] => N2,N2-dihydroxy-L-tryptophan + an oxidized [NADPH-hemoprotein reductase] + H2O
   enzyme: N-hydroxy-L-tryptophan monooxygenase, encoded by CYP79B2 (AT4G39950.1)
3. H+ + N2,N2-dihydroxy-L-tryptophan => (E)-(indol-3-yl)acetaldehyde oxime + CO2 + H2O (spontaneous)
   enzyme: N,N-dihydroxy-L-tryptophan decarboxylase, encoded by CYP79B2 (AT4G39950.1)
4. L-tryptophan + H+ => tryptamine + CO2 (EC 4.1.1.28, 4.1.1.105)
   no enzyme is linked to this step in the database
5. tryptamine + dioxygen + NADPH => N-hydroxyl-tryptamine + H2O + NADP+ (EC 1.14.13)
   no enzyme is linked to this step in the database
6. N-hydroxyl-tryptamine + an oxidized electron acceptor => (E)-(indol-3-yl)acetaldehyde oxime + a reduced electron acceptor (EC 1.5.99)
   no enzyme is linked to this step in the database
7. (E)-(indol-3-yl)acetaldehyde oxime => (indol-3-yl)acetonitrile + H2O (EC 4.8.1.3)
   enzyme: indoleacetaldoxime dehydratase, encoded by AT1G11610, AT5G42590, AT4G20235, CYP71A13 (AT2G30770), AT3G48280, AT3G48320, AT5G24960, AT5G24950, AT4G13310, AT3G48270, AT3G48310, AT3G48290, AT2G30750, AT4G13290, AT4G20240
   follows step 3
8. (indol-3-yl)acetonitrile + H2O => (indol-3-yl)acetamide (EC 4.2.1.84)
   enzyme: indole-3-acetonitrile nitrile hydratase, encoded by NIT3 (AT3G44320.1), NIT2 (AT3G44300.1)
9. (indol-3-yl)acetamide + H2O => (indol-3-yl)acetate + ammonium (EC 3.5.1.4)
   enzyme: indole-3-acetamide amidohydrolase, encoded by AT1G08980; evidence: PMID 16738862, 17555521, 15749753, 12430025, 12620340. Note: Indole-3-acetic acid (IAA) is a major form of the phytohormone auxin that is found throughout the plant kingdom [PMID 15749753]. This enzyme can catalyze the formation of IAA from indole-3-acetamide (IAM), a metabolite shown to exist in Arabidopsis thaliana grown under sterile conditions, demonstrating that this compound is not coming from bacterial contamination [PMID 12430025]. Unlike similar proteins found in other organisms which act as homodimers, AMI1 appears to exist as a monomer [PMID 12620340, 17555521]. Ser137 is required for AMI1 enzymatic activity [PMID 17555521]. Purified recombinant AMI1 has its highest activity with indole-3-acetamide followed by L-asparagine, 1-naphthalene-acetamide, and nicotinamide [PMID 12620340].
10. (indol-3-yl)acetonitrile + 2 H2O => (indol-3-yl)acetate + ammonium (EC 3.5.5.1)
   enzyme: indole-3-acetonitrile nitrilase, encoded by NIT3 (AT3G44320.1), NIT4 (AT5G22300), NIT2 (AT3G44300.1)
   follows step 7
11. L-tryptophan + 2-oxoglutarate <=> (indol-3-yl)pyruvate + L-glutamate (EC 2.6.1.1, 2.6.1.27)
   enzyme: L-tryptophan aminotransferase, encoded by TAR2 (AT4G24670); evidence: PMID 18394997. Note: This enzyme is closely related to L-tryptophan--pyruvate aminotransferase 1 and likely functions as a tryptophan aminotransferase [PMID 18394997].
   enzyme: aspartate transaminase, encoded by AT1G80360
   enzyme: L-tryptophan:2-oxoglutarate aminotransferase, encoded by TAA1 (AT1G70560); evidence: PMID 18394996, 18394997. Note: The TAA1 protein is involved in the formation of indole-3-pyruvate, a precursor to indole-3-acetate (IAA), a biologically important auxin that acts as a phytohormone in many plant species [PMID 18394996, 18394997, 15749753]. In vitro assays reveal that this pyridoxal 5'-phosphate (PLP)-dependent aminotransferase can act on a number of different L-amino acids, including L-phenylalaine, L-tyrosine, L-leucine, L-alanine, L-methionine, and L-glutamine using either pyruvate or 2-oxoglutarate as a cosubstrate [PMID 18394996]. However, enzymatic assays, in silico docking experiments, and mutant phenotypic analyses all suggest that L-tryptophan is the in vivo substrate for this enzyme [PMID 18394996, 18394997]. TAA1 has a Km of 0.29 mM and a Vmax of 12.9 μM/min when tested with L-tryptophan and pyruvate [PMID 18394996]. It is unclear whether pyruvate or 2-oxoglutarate is the more biologically relevant cosubstrate for this enzyme. The gene encoding this protein was identified in screens for shade avoidance mutants [PMID 18394996] and mutants with a weak ethylene insensitivity [PMID 18394997] suggesting that the auxin synthesized through a TAA1-mediated pathway is particularly important for the responses to specific environmental and hormonal stimuli. In addition, normal developmental processes, such as embryogenesis, that require proper auxin levels, are disrupted when TAA1 and one or more of its closely related family members (i.e. TAR1 and TAR2) are knocked-out in Arabidopsis plants [PMID 18394997]. This enzyme activity appears to be widely distributed in the plant kingdom, based on the ability of enzymatic extracts from 30 different species distributed among 16 families, to catalyze the formation of IPA in a transaminase reaction. Three species of algae also have this activity.
   enzyme: L-tryptophan:2-oxoglutarate aminotransferase, encoded by TAR1 (AT1G23320); evidence: PMID 18394997. Note: This enzyme is closely related to L-tryptophan--pyruvate aminotransferase 1 and likely functions as a tryptophan aminotransferase [PMID 18394997]
12. (indol-3-yl)pyruvate + NADPH + dioxygen + H+ => (indol-3-yl)acetate + CO2 + NADP+ + H2O (EC 1.14.13.168)
   enzyme: indole-3-pyruvate monooxygenase, encoded by AT1G04180, AT5G11320, AT1G48910, AT1G21430
   enzyme: indole-3-pyruvate monooxygenase, encoded by YUC6 (AT5G25620); evidence: PMID 16818609. Note: YUC6 is believed to be involved in auxin biosynthesis [PMID 16818609].
   enzyme: indole-3-pyruvate monooxygenase, encoded by YUC3 (AT1G04610); evidence: PMID 11209081. Note: YUC3 is believed to participate in the auxin biosynthetic process based on a mutant phenotype [PMID 11209081].
   enzyme: tryptamine monooxygenase, encoded by YUC1 (AT4G32540)
   enzyme: tryptamine monooxygenase, encoded by YUC2 (AT4G13260); evidence: PMID 11209081, 22025724. Note: YUCCA is a flavin monooxygenase-like protein. Plants over-expressing YUCCA have a typical phenotype of indole-3-acetate (IAA) response, and have increased level of IAA, suggesting that YUCCA is involved in IAA biosynthesis. Toxic tryptophan analog feeding of activation-tagged YUCCA plants further indicated that YUCCA is involved in converting tryptophan to IAA [PMID 11209081]. Previous work has found that the protein can convert tryptamine to N-hydroxyl tryptamine in vitro and suggested that this is the primary role of this protein [PMID 11209081]. However, later research has shown that the main role of the enzyme is the monooxygenation of indole-3-pyruvate, forming indole-3-acetate directly [PMID 22025724]. The YUC2 gene has been cloned and expressed in E. coli as a GST-fused protein. Purified GST-YUC2 actively converted IPA to IAA in an NADPH-dependent manner. Furthermore, tryptamine was not a substrate for the purified enzyme [PMID 22025724].
   enzyme: Probable indole-3-pyruvate monooxygenase YUCCA7, encoded by YUC7 (AT2G33230). Note: flavin-containing monooxygenase (protein) / tryptamine monooxygase
   enzyme: Probable indole-3-pyruvate monooxygenase YUCCA5, encoded by YUC5 (AT5G43890); evidence: PMID 16126863. Note: YUC5 has been shown to be involved in the auxin biosynthetic process based on a mutant phenotype [PMID 16126863].
   enzyme: Probable indole-3-pyruvate monooxygenase YUCCA8, encoded by YUC8 (AT4G28720); evidence: PMID 19805390. Note: This enzyme is believed to function in the auxin biosynthetic pathway [PMID 19805390].

Genes (41): CYP79B2, CYP71A18, CYP71A16, CYP71A28, CYP71A13, CYP71A25, CYP71A21, CYP71A14, CYP71A15, CYP71A20, CYP71A26, CYP71A22, CYP71A24, CYP71A12, CYP71A19, CYP71A27, NIT3, NIT2, AMI1, NIT4, TAR2, AT1G80360, TAA1, TAR1, YUC9, YUC6, YUC3, YUC4, YUC1, YUC2, YUC7, YUC5, YUC8, YUC10, YUC11, CYP71A23, TOC64-V, TOC64-III, NIT1, CYP79B3, AT1G58265

This is the pathway indole-3-acetate biosynthesis II

Identifier: PWY-581
Pathway class: Auxin Biosynthesis
Linked pathways: (indol-3-yl)acetate -> superpathway of indole-3-acetate conjugate biosynthesis
References: PMID 11069706, 11209081, 18394996, 18394997, 15749753, 17555521

Summary:
The phytohormone family of auxins regulates many plant biological processes including cell division, elongation, differentiation, root initiation, tropic responses, flowering, fruit ripening, and senescence [PMID 15749753]. Out of the auxins, (indol-3-yl)acetate (Indole-3-acetic acid, IAA) is the most abundant one. Several tryptophan-dependent pathways have been proposed for the biosynthesis of IAA in plants over the years. While it is now known that the main pathway of IAA biosynthesis starts with L-tryptophan and consists of only two steps, catalyzed by EC 2.6.1.99, L-tryptophan—pyruvate aminotransferase, and EC 1.14.13.168, indole-3-pyruvate monooxygenase (see indole-3-acetate biosynthesis I), the diagram shown here describes various other proposals and observations. Accumulation of IAA in Arabidopsis thaliana mutants that are blocked at different steps of tryptophan biosynthesis suggests that IAA can also be synthesized by a tryptophan independent route. While that route is not well-characterized, it has been proposed that the branching point occurs at the level of (1S,2R)-1-C-(indol-3-yl)glycerol 3-phosphate, an intermediate of tryptophan biosynthesis, which is convered to indole by EC 4.1.2.8, indole-3-glycerol-phosphate lyase. However, the conversion of indole to (indol-3-yl)acetate has not been demonstrated [PMID 8234297, 11069706]. Some bacterial plant pathogens, such as Agrobacteria, which carry IAA biosynthesis enzymes on the Ti-plasmid, also produce IAA in different pathways. Two such pathways include the connversion of tryptophan to (indol-3-yl)acetamide (IAM), which is hydrolized to IAA through the activity of an EC 3.5.1.4, amidase (see indole-3-acetate biosynthesis III (bacteria) and indole-3-acetate biosynthesis IV (bacteria)). Although the full bacterial pathway is not present in plants, (indol-3-yl)acetamide and amidase activity have been detected in Arabidopsis thaliana and a number of other plant species, including rice, wheat, and pea (see references in [PMID 17555521].
